A KEGG ortholog group

Pathways:
  Photosynthesis (map00195)
  Metabolic pathways (map01100)

Modules:
  Cytochrome b6f complex (M00162)

Functional classification:
  KEGG Orthology (KO) > Brite Hierarchies > Protein families: metabolism > Photosynthesis proteins
  Photosynthesis proteins > Photosystem and electron transport system > Cytochrome b6/f complex [OT]

Name of this ortholog: cytochrome b6-f complex subunit 5
KEGG ortholog K02640
Symbol: petG

Genes in model organisms:
  Arabidopsis thaliana (thale cress): petG
  Oryza sativa japonica (Japanese rice): petG
  Synechocystis sp. PCC 6803: petG
